Compound: alpha-1,5-L-Arabinotetraose
KEGG compound C20572

## Properties
* Formula: C20H34O17
* Exact mass: 546.1796
* Mol weight: 546.47

## Pathways
* ABC transporters (map02010)

## Cross-references
* PubChem: 172232309
